Benditerpenoic acid, Benditerpe-2,6,15-triene biosynthetic gene cluster from Streptomyces sp. CL12-4 (MIBiG BGC0002860)

Organism: Streptomyces sp. CL12-4 (NCBI taxon 2810306)
Biosynthetic class: terpene, Diterpene (precursor GGPP; prenyltransferases JRC61_37890; synthases JRC61_37885)
Locus: JAFETE010000011.1, positions 364609-380045. Evidence linking the locus to the compound: Heterologous expression [doi:10.1002/anie.202102453]; In vitro expression [doi:10.1002/anie.202102453]
Annotation: completeness complete, quality high, entry pending.

Compounds
- Benditerpenoic acid: C20H30O3, 318.2195 Da; class Diterpenoid; moieties COOH, OH; SMILES C=C(C)[C@@H]1CC[C@H](C)[C@H]2CC/C(C)=C/C[C@H](O)/C(C(=O)O)=C/[C@H]21; bioactivity: anti-Gram-positive at 32.0 µg/mL; structure evidence: NMR [doi:10.1002/anie.202102453]; database ids npatlas:NPA031218
- Benditerpe-2,6,15-triene: C20H32, 272.2504 Da; class Diterpenoid; SMILES C=C(C)[C@@H]1CC[C@H](C)[C@H]2CC/C(C)=C/CC/C(C)=C/[C@H]21; structure evidence: NMR [doi:10.1002/anie.202102453]; database ids npatlas:NPA034926

Genes, in cluster order
- JRC61_37860 (MCG8971279.1): cytochrome P450. predicted role: biosynthetic, additional; domains p450
- JRC61_37865 (MCG8971280.1): hypothetical protein. predicted role: biosynthetic, additional; domain order Condensation_Starter
- JRC61_37870 (MCG8971281.1): response regulator transcription factor. predicted role: regulatory
- JRC61_37875 (MCG8971282.1): ferredoxin. predicted role: other
- JRC61_37880 (MCG8971283.1): cytochrome P450. predicted role: biosynthetic, additional; domains p450
- JRC61_37885 (MCG8971284.1): hypothetical protein. predicted role: biosynthetic; domains Terpene_synth_C
- JRC61_37890 (MCG8971285.1): polyprenyl synthetase family protein. predicted role: biosynthetic, additional
- JRC61_37895 (MCG8971286.1): cytochrome P450. predicted role: biosynthetic, additional; domains p450
- JRC61_37900 (MCG8971287.1): cytochrome P450. predicted role: biosynthetic, additional; domains p450
- JRC61_37905 (MCG8971288.1): efflux RND transporter permease subunit. predicted role: transport
- JRC61_37910 (MCG8971289.1): response regulator transcription factor. predicted role: regulatory
- JRC61_37915 (MCG8971290.1): sensor histidine kinase. predicted role: regulatory

References: doi:10.1002/anie.202102453